ModelSEED biochemistry: EC 3.5.-

5 reactions.

R08125 (rxn11511): H2O + Fructoselysine 6-phosphate <=> L-Lysine + D-glucose-6-phosphate. EC 3.5.-.-; KEGG R08125; Rhea 28382, 28383, 28384, 28385
R08125 (rxn15721): H2O + Fructoselysine 6-phosphate <=> L-Lysine + alpha-D-Glucose 6-phosphate. EC 3.5.-.-; KEGG R08125
R08125 (rxn15722): H2O + Fructoselysine 6-phosphate <=> D-Lysine + alpha-D-Glucose 6-phosphate. EC 3.5.-.-; KEGG R08125
R08125 (rxn15723): H2O + Fructoselysine 6-phosphate <=> L-Lysine + beta-D-Glucose 6-phosphate. EC 3.5.-.-; KEGG R08125; MetaCyc RXN0-963
R08125 (rxn15724): H2O + Fructoselysine 6-phosphate <=> D-Lysine + beta-D-Glucose 6-phosphate. EC 3.5.-.-; KEGG R08125